Pathway: betaine biosynthesis via choline pathway
Organism: Cronobacter sakazakii (strain ATCC BAA-894) (Enterobacter sakazakii)

Class: Amine and polyamine biosynthesis

Regulator: HTH-type transcriptional regulator BetI, gene betI (ESA_02047), UniProt A7MFA6
  Function: Repressor involved in the biosynthesis of the osmoprotectant glycine betaine. It represses transcription of the choline transporter BetT and the genes of BetAB involved in the synthesis of glycine betaine (By similarity).

Sub-pathway: betaine aldehyde from choline (cytochrome c reductase route)
Step 1 of 1: Oxygen-dependent choline dehydrogenase, gene betA (ESA_02049), UniProt A7MFA8, EC 1.1.99.1, 1.2.1.8
  choline + A = betaine aldehyde + AH2 [RHEA:17433]
  betaine aldehyde + NAD(+) + H2O = glycine betaine + NADH + 2 H(+) [RHEA:15305]
  Cofactors: FAD
  Evidence for the pathway: by sequence model
